Ortholog: acetyltransferase
KEGG ortholog K16023
Symbol: rif20

[Reactions catalysed]
- Acetyl-CoA + 27-O-Demethyl-25-O-desacetylrifamycin SV <=> CoA + 27-O-Demethylrifamycin SV (R06997)

[Pathways]
- Biosynthesis of ansamycins (map01051)
- Type I polyketide structures (map01052)
- Biosynthesis of secondary metabolites (map01110)

[Functional classification]
- KEGG Orthology (KO) > Brite Hierarchies > Protein families: metabolism > Polyketide biosynthesis proteins
- Polyketide biosynthesis proteins > Polyketide tailoring proteins > Others

[References]
- Xiong Y et al. A homologue of the Mycobacterium tuberculosis PapA5 protein, rif-orf20, is an acetyltransferase involved in the biosynthesis of antitubercular drug rifamycin B by Amycolatopsis mediterranei S699. Chembiochem 6:834-7 (2005) doi:10.1002/cbic.200400387
